glycogen phosphorylase (Glycogen phosphorylase, glgP, UniProt P0AC86)

Organism: Escherichia coli K-12
Cofactors: Pyridoxal 5'-phosphate
EC: 2.4.1.1
Copies in the complex: 2

Function
Involved in phosphorylase activity. Phosphorylase is an important allosteric enzyme in carbohydrate metabolism. Enzymes from different sources differ in their regulatory mechanisms and in their natural substrates. However, all known phosphorylases share catalytic and structural properties.

Reactions catalysed
Glycogen + Phosphate => α-D-glucose-1-phosphate + Dextrin